EC 1.13.11.5: homogentisate 1,2-dioxygenase (BRENDA) (part 3 of 3)
Reaction: homogentisate + O2 = 4-Maleylacetoacetate

Purification:
- 19.2fold purification; Aspergillus niger [Sugumaran 1978]
- 190fold purification; Drosophyllum lusitanicum [Durand 1974]
- 330fold purification; Mus musculus [Schmidt 1995]
- 54.1fold purification; Oryctolagus cuniculus [Hudecova 1995]
- nickel chelate affinity chromatography; Arabidopsis thaliana [Dixon 2006]
- partial purification; Bos taurus, Rattus norvegicus, Phaseolus vulgaris, Glycine max, Daucus carota, Nicotiana sylvestris, Ruta graveolens, Melilotus albus, Coleus scutellarioides, Agrostemma githago, Agave toumeyana, Pimpinella anisum [Nozaki 1974, Knox 1955, Durand 1974]
- purification of a fusion protein of homogentisate dioxygenase and glutathione S-transferase, expressed in Escherichia coli; Aspergillus nidulans [Fernandez-Canon 1995]
- recombinant His-tagged HGO, Ni-affinity, Mono Q; Homo sapiens [Veldhuizen 2005]
- recombinant wild-type and mutant enzymes from Escherichia coli strain BL21(DE3) by anion exchange and hydroxyapatite chromatography; Pseudomonas putida [Jeoung 2013]
- Superdex gel filtration and Q-Sepharose column chromatography; Pseudomonas putida [Kim 2006]

Application:
- diagnostics (crude enzyme preparations can be used for a spectrophotometric method for routine, sensitive determination of homogentisate in human urine); Aspergillus nidulans [Fernandez-Canon 1997]
- medicine; Mus musculus [Hudecova 1995, Titus 2000]
- medicine (HGO deficiency causes alkaptonuria, inherited as a recessive Mendelian trait, HGO inhibitors may be useful in the treatment of hereditary tyrosinemia type I, HT1); Homo sapiens [Titus 2000]
- medicine (HGO gene is responsible for alkaptonuria); Mus musculus [Schmidt 1997]
- medicine (alkaptonuria: rare hereditary disorder of the phenylalanine catabolism, patients are deficient in homogentisate 1,2-dioxygenase and carry two copies of a loss-of-function allele of HGO gene, disease causes homogentisic aciduria, ochronosis and arthritis); Homo sapiens [Granadino 1997]
- medicine (inactivation of enzyme in kidney and liver causes the basic defect of alkaptonuria); Homo sapiens [Hudecova 1995]
- medicine (missense mutation in exon 13 (G360R) and exon 3 (K57N) affecting homogentisate 1,2-dioxygenase function by interfering with substrate traffic at active site causing alkaptonuria, a rare recessive phanylalanine/tyrosine metabolism disorder); Homo sapiens [Grasko 2009]

Names used:
- ElHDO; Exophiala lecanii-corni [Gunsch 2005]
- HgD; Homo sapiens, Bos taurus, Phanerochaete sordida, Mus musculus [Borowski 2005, Grasko 2009, Toth 2010, Zhou 2010a, Zhou 2010b, Laschi 2012, Al-sbou 2012, Bernini 2017, Mori 2016, Bernardini 2015, Bernini 2020, Sen Gupta 2021, Wilson 2021]
- HGDO; Pseudomonas putida [Jeoung 2013]
- HGO; Homo sapiens, Arabidopsis thaliana, Phanerodontia chrysosporium [Veldhuizen 2005, Dixon 2006, Shimizu 2005]
- HGOa; Vitis vinifera x Vitis vinifera, Vitis vinifera x Vitis riparia [Battilana 2009]
- HGOb; Vitis vinifera x Vitis vinifera, Vitis vinifera x Vitis riparia [Battilana 2009]
- HmgA; Pseudomonas putida, Pseudomonas aeruginosa, Streptomyces coelicolor, Burkholderia cepacia, Bacillus thuringiensis [Kim 2006, Yoon 2007, Zhang 2008, Gonyar 2015, Yang 2018]
- homogentisate 1,2 dioxigenase; Homo sapiens [Sen Gupta 2021]
- homogentisate 1,2 dioxygenase; Homo sapiens [Laschi 2012, Al-sbou 2012]
- homogentisate 1,2-dioxygenase; Homo sapiens, Vitis vinifera x Vitis vinifera, Vitis vinifera x Vitis riparia, Paraburkholderia xenovorans [Grasko 2009, Battilana 2009, Mendez 2011]
- homogentisate dioxygenase; Arabidopsis thaliana, Phanerodontia chrysosporium, Homo sapiens, Pseudomonas putida [Dixon 2006, Shimizu 2005, Borowski 2005, Jeoung 2013]
- homogentisate phytyl-transferase (involved in isoprenoid biosynthetic pathway); Cistus creticus [Munne-Bosch 2009]
- homogentisic acid 1,2-dioxygenase; Homo sapiens [Toth 2010]
- HPT; Cistus creticus [Munne-Bosch 2009]

References:
[Nozaki 1974] Nozaki, M. Nonheme iron dioxygenase (1974), Mol. Mech. Oxygen Activ. (Hayaishi, O., ed.) Academic Press, New York, , 135-165.
[Knox 1955] Knox, W.E.; Edwards, S.W. Homogentisate oxidase of liver (1955), J. Biol. Chem., 216, 479-487.
[Durand 1974] Durand, R.; Zenk, M.H. Enzymes of the homogentisate ring-cleavage pathway in cell suspension cultures of higher plants (1974), FEBS Lett., 39, 218-220.
[Sugumaran 1978] Sugumaran, M.; Vaidyanathan, C.S. Affinity chromatography of homogentisate-1,2-dioxygenase from Aspergillus niger (1978), FEMS Microbiol. Lett., 4, 343-347.
[Granadino 1997] Granadino, B.; Beltran-Valero de Bernabe, D.; Fernandez-Canon, J.M.; Penalva, M.A.; Rodriguez de Cordoba, S. The human homogentisate 1,2-dioxygenase (HGO) gene (1997), Genomics, 43, 115-122.
[Schmidt 1997] Schmidt, S.R.; Gehrig, A.; Koehler, M.R.; Schmid, M.; Muller, C.R.; Kress, W. Cloning of the homogentisate 1,2-dioxygenase gene, the key enzyme of alkaptonuria in mouse (1997), Mamm. Genome, 8, 168-171.
[Fernandez-Canon 1997] Fernandez-Canon, J.M.; Penalva, M.A. Spectrophotometric determination of homogentisate using Aspergillus nidulans homogentisate dioxygenase (1997), Anal. Biochem., 245, 218-221.
[Hudecova 1995] Hudecova, S.; Strakova, Z.; Krizanova, O. Purification of the homogentisic acid oxidase from mammalian liver (1995), Int. J. Biochem. Cell Biol., 27, 1357-1363.
[Fernandez-Canon 1995] Fernandez-Canon, J.M.; Penalva, M.A. Molecular characterization of a gene encoding a homogentisate dioxygenase from Aspergillus nidulans and identification of its human and plant homologues (1995), J. Biol. Chem., 270, 21199-21205.
[Titus 2000] Titus, G.P.; Mueller, H.A.; Burgner, J.; Rodriguez de Cordoba, S.; Penalva, M.A.; Timm, D.E. Crystal structure of human homogentisate dioxygenase (2000), Nat. Struct. Biol., 7, 542-546.
[Schmidt 1995] Schmidt, S.R.; Muller, C.R.; Kress, W. Murine liver homogentisate 1,2-dioxygenase. Purification to homogeneity and novel biochemical properties (1995), Eur. J. Biochem., 228, 425-430.
[Gunsch 2005] Gunsch, C.K.; Cheng, Q.; Kinney, K.A.; Szaniszlo, P.J.; Whitman, C.P. Identification of a homogentisate-1,2-dioxygenase gene in the fungus Exophiala lecanii-corni: analysis and implications (2005), Appl. Microbiol. Biotechnol., 68, 405-411.
[Veldhuizen 2005] Veldhuizen, E.J.; Vaillancourt, F.H.; Whiting, C.J.; Hsiao, M.M.; Gingras, G.; Xiao, Y.; Tanguay, R.M.; Boukouvalas, J.; Eltis, L.D. Steady-state kinetics and inhibition of anaerobically purified human homogentisate 1,2-dioxygenase (2005), Biochem. J., 386, 305-314.
[Dixon 2006] Dixon, D.P.; Edwards, R. Enzymes of tyrosine catabolism in Arabidopsis thaliana (2006), Plant Sci., 171, 360-366.
[Shimizu 2005] Shimizu, M.; Yuda, N.; Nakamura, T.; Tanaka, H.; Wariishi, H. Metabolic regulation at the tricarboxylic acid and glyoxylate cycles of the lignin-degrading basidiomycete Phanerochaete chrysosporium against exogenous addition of vanillin (2005), Proteomics, 5, 3919-3931.
[Borowski 2005] Borowski, T.; Georgiev, V.; Siegbahn, P.E. Catalytic reaction mechanism of homogentisate dioxygenase: a hybrid DFT study (2005), J. Am. Chem. Soc., 127, 17303-17314.
[Kim 2006] Kim, Y.H.; Cho, K.; Yun, S.H.; Kim, J.Y.; Kwon, K.H.; Yoo, J.S.; Kim, S.I. Analysis of aromatic catabolic pathways in Pseudomonas putida KT 2440 using a combined proteomic approach: 2-DE/MS and cleavable isotope-coded affinity tag analysis (2006), Proteomics, 6, 1301-1318.
[Yoon 2007] Yoon, S.S.; Karabulut, A.C.; Lipscomb, J.D.; Hennigan, R.F.; Lymar, S.V.; Groce, S.L.; Herr, A.B.; Howell, M.L.; Kiley, P.J.; Schurr, M.J.; Gaston, B.; Choi, K.H.; Schweizer, H.P.; Hassett, D.J. Two-pronged survival strategy for the major cystic fibrosis pathogen, Pseudomonas aeruginosa, lacking the capacity to degrade nitric oxide during anaerobic respiration (2007), EMBO J., 26, 3662-3672.
[Zhang 2008] Zhang, Y.; Wang, L.; Zhang, S.; Yang, H.; Tan, H. hmgA, transcriptionally activated by HpdA, influences the biosynthesis of actinorhodin in Streptomyces coelicolor (2008), FEMS Microbiol. Lett., 280, 219-225.
[Grasko 2009] Grasko, J.M.; Hooper, A.J.; Brown, J.W.; McKnight, C.J.; Burnett, J.R. A novel missense HGD gene mutation, K57N, in a patient with alkaptonuria (2009), Clin. Chim. Acta, 403, 254-256.
[Munne-Bosch 2009] Munne-Bosch, S.; Falara, V.; Pateraki, I.; Lopez-Carbonell, M.; Cela, J.; Kanellis, A.K. Physiological and molecular responses of the isoprenoid biosynthetic pathway in a drought-resistant Mediterranean shrub, Cistus creticus exposed to water deficit (2009), J. Plant Physiol., 166, 136-145.
[Battilana 2009] Battilana, J.; Costantini, L.; Emanuelli, F.; Sevini, F.; Segala, C.; Moser, S.; Velasco, R.; Versini, G.; Stella Grando, M. The 1-deoxy-D: -xylulose 5-phosphate synthase gene co-localizes with a major QTL affecting monoterpene content in grapevine (2009), Theor. Appl. Genet., 118, 653-669.
[Toth 2010] Toth, K.; Kiss-Laaszlo, Z.; Lenart, E.; Juhasz, K.; Takacs, K.; Bender, T.; Szabo, J. Familiar ochronotic arthropathy-caused by a gene mutation traced three hundred years (2010), Joint Bone Spine, 77, 355-357.
[Zhou 2010a] Zhou, G.L.; Cao, Y.; Li, M.; Zhang, L.C.; Yu, Y.S.; Jin, H.G. Meat quality and carcass traits in relation to HGD-BstXI and HGD-HaeIII PCR-RFLP polymorphism in Chinese red cattle (2010), Meat Sci., 85, 270-273.
[Zhou 2010b] Zhou, G.; Dudgeon, C.; Li, M.; Cao, Y.; Zhang, L.; Jin, H. Molecular cloning of the HGD gene and association of SNPs with meat quality traits in Chinese red cattle (2010), Mol. Biol. Rep., 37, 603-611.
[Laschi 2012] Laschi, M.; Tinti, L.; Braconi, D.; Millucci, L.; Ghezzi, L.; Amato, L.; Selvi, E.; Spreafico, A.; Bernardini, G.; Santucci, A. Homogentisate 1,2 dioxygenase is expressed in human osteoarticular cells: implications in alkaptonuria (2012), J. Cell. Physiol., 227, 3254-3257.
[Mendez 2011] Mendez, V.; Agullo, L.; Gonzalez, M.; Seeger, M. The homogentisate and homoprotocatechuate central pathways are involved in 3- and 4-hydroxyphenylacetate degradation by Burkholderia xenovorans LB400 (2011), PLoS ONE, 6, e17583.
[Jeoung 2013] Jeoung, J.H.; Bommer, M.; Lin, T.Y.; Dobbek, H. Visualizing the substrate-, superoxo-, alkylperoxo-, and product-bound states at the nonheme Fe(II) site of homogentisate dioxygenase (2013), Proc. Natl. Acad. Sci. USA, 110, 12625-12630.
[Al-sbou 2012] Al-sbou, M. Novel mutations in the homogentisate 1,2 dioxygenase gene identified in Jordanian patients with alkaptonuria (2012), Rheumatol. Int., 32, 1741-1746.
[Bernini 2017] Bernini, A.; Galderisi, S.; Spiga, O.; Bernardini, G.; Niccolai, N.; Manetti, F.; Santucci, A. Toward a generalized computational workflow for exploiting transient pockets as new targets for small molecule stabilizers Application to the homogentisate 1,2-dioxygenase mutants at the base of rare disease alkaptonuria (2017), Comput. Biol. Chem., 70, 133-141 .
[Mori 2016] Mori, T.; Koyama, G.; Kawagishi, H.; Hirai, H. Effects of homologous expression of 1,4-benzoquinone reductase and homogentisate 1,2-dioxygenase genes on wood decay in hyper-lignin-degrading fungus Phanerochaete sordida YK-624 (2016), Curr. Microbiol., 73, 512-518 .
[Gonyar 2015] Gonyar, L.A.; Fankhauser, S.C.; Goldberg, J.B. Single amino acid substitution in homogentisate 1,2-dioxygenase is responsible for pigmentation in a subset of Burkholderia cepacia complex isolates (2015), Environ. Microbiol. Rep., 7, 180-187 .
[Bernardini 2015] Bernardini, G.; Laschi, M.; Geminiani, M.; Braconi, D.; Vannuccini, E.; Lupetti, P.; Manetti, F.; Millucci, L.; Santucci, A. Homogentisate 1,2 dioxygenase is expressed in brain implications in alkaptonuria (2015), J. Inherit. Metab. Dis., 38, 807-814 .
[Bernini 2020] Bernini, A.; Galderisi, S.; Spiga, O.; Amarabom, C.O.; Santucci, A. Transient pockets as mediators of gas molecules routes inside proteins The case study of dioxygen pathway in homogentisate 1,2-dioxygenase and its implication in Alkaptonuria development (2020), Comput. Biol. Chem., 88, 107356 .
[Yang 2018] Yang, W.; Ruan, L.; Tao, J.; Peng, D.; Zheng, J.; Sun, M. Single amino acid substitution in homogentisate dioxygenase affects melanin production in Bacillus thuringiensis (2018), Front. Microbiol., 9, 2242 .
[Sen Gupta 2021] Sen Gupta, P.S.; Islam, R.N.U.; Banerjee, S.; Nayek, A.; Rana, M.K.; Bandyopadhyay, A.K. Screening and molecular characterization of lethal mutations of human homogentisate 1,2 dioxigenase (2021), J. Biomol. Struct. Dyn., 39, 1661-1671 .
[Wilson 2021] Wilson, P.J.M.; Ranganath, L.R.; Bou-Gharios, G.; Gallagher, J.A.; Hughes, J.H. Expression of tyrosine pathway enzymes in mice demonstrates that homogentisate 1,2-dioxygenase deficiency in the liver is responsible for homogentisic acid-derived ochronotic pigmentation (2021), JIMD Rep., 58, 52-60 .